Organisms with evidence: Escherichia coli str. K-12 substr. MG1655, Homo sapiens, Pseudomonas putida F1, Clostridium acetobutylicum ATCC 824, Salmonella enterica subsp. enterica serovar Typhimurium str. LT2, Chlamydomonas reinhardtii, Pseudomonas sp. CF600, Bilophila wadsworthia, Saccharomyces cerevisiae, Pseudomonas deceptionensis, Rattus norvegicus, Methanococcus aeolicus, Cupriavidus necator H16, Methanothermobacter thermautotrophicus, Pseudomonas aeruginosa, Salmonella enterica subsp. enterica serovar Typhimurium, Methanosarcina mazei Go1, Cereibacter sphaeroides 2.4.1, Pseudomonas denitrificans (nom. rej.)
Source: MetaCyc
The source copy stores no step order; order and directions below are inferred from shared metabolites.

Steps:
1. L-threonine + NAD+ => L-2-amino-3-oxobutanoate + NADH + H+ (EC 1.1.1.103)
   enzyme: L-threonine dehydrogenase [Escherichia coli], encoded by yiaY (b3589), tdh (b3616); located in cytosol
   follows step 4
2. L-2-amino-3-oxobutanoate + coenzyme A <=> glycine + acetyl-CoA (EC 2.3.1.29)
   enzyme: 2-amino-3-ketobutyrate coenzyme A ligase [Homo sapiens], encoded by GCAT (O75600); located in mitochondrion
   enzyme: 2-amino-3-ketobutyrate CoA ligase [Escherichia coli], encoded by kbl (b3617); cofactors: pyridoxal 5'-phosphate; inhibited by Cu2+, diacetyl, Hg2+, aminomalonate (competitive), (aminomethyl)phosphonate, glutathione, coenzyme A (competitive), L-dithiothreitol, phenylglyoxal, 4-(oxoacetyl)phenoxyacetate, Cd2+, L-cysteine, cyclohexane-1,2-dione; located in cytosol
3. acetyl-CoA + NADH + H+ <=> acetaldehyde + coenzyme A + NAD+ (EC 1.2.1.10)
   enzyme: acylating aldehyde dehydrogenase [Pseudomonas putida], encoded by todI (Q51949)
   enzyme: acetaldehyde dehydrogenase [Clostridium acetobutylicum], encoded by adhE (CA_P0162)
   enzyme: acetaldehyde dehydrogenase [Escherichia coli], encoded by adhE (b1241); cofactors: Fe2+; activated by a thiol, 3-pyridinecarboxaldehyde adenine dinucleotide, NAD+; inhibited by AMP (competitive), guaiacol, ADP-D-ribose, benzaldehyde (competitive), AMP; located in cytosol
   enzyme: acetaldehyde dehydrogenase (acetylating) [Salmonella enterica], encoded by eutE (STM2463)
   enzyme: acetaldehyde dehydrogenase (acetylating) [Escherichia coli], encoded by mhpF (b0351); inhibited by acetaldehyde (competitive); located in cytosol
   enzyme: acetaldehyde dehydrogenase [Chlamydomonas reinhardtii], encoded by ADH1 (A8JI07); located in chloroplast
   enzyme: acetaldehyde dehydrogenase [Escherichia coli], encoded by eutE (b2455); located in cytosol
   enzyme: acetaldehyde dehydrogenase, gene not recorded
   enzyme: aldehyde dehydrogenase, gene not recorded
   enzyme: acetaldehyde dehydrogenase (acylating) [Pseudomonas sp. CF600], encoded by dmpF (Q52060)
   enzyme: acetaldehyde dehydrogenase (acetylating) [Bilophila wadsworthia], encoded by adhE (HMPREF0179_00640)
   enzyme: acetaldehyde dehydrogenase [Pseudomonas putida], encoded by cmtH
4. glycine + acetaldehyde <=> L-threonine (EC 4.1.2.48, 4.1.2.5)
   enzyme: L-threonine aldolase [Saccharomyces cerevisiae], encoded by GLY1 (YEL046C); cofactors: pyridoxal 5'-phosphate
   enzyme: threonine aldolase [Escherichia coli], encoded by ltaE (b0870); cofactors: pyridoxal 5'-phosphate; located in cytosol
   follows step 2
5. L-threonine => (2Z)-2-aminobut-2-enoate + H2O
   enzyme: threonine dehydratase [Escherichia coli], encoded by tdcB (b3117); cofactors: pyridoxal 5'-phosphate; activated by AMP (allosteric); inhibited by 2-oxobutanoate (competitive), a 2-oxo acid, glyoxylate, D-serine (competitive), pyruvate, D-threonine (competitive); located in cytosol
   enzyme: threonine deaminase [Escherichia coli], encoded by ilvA (b3772); cofactors: pyridoxal 5'-phosphate; activated by L-valine; inhibited by L-isoleucine, L-leucine, L-cysteine, isoleucine tetrazole, D-cysteine; located in cytosol
   enzyme: threonine deaminase [Homo sapiens], encoded by SDS (P20132), SDSL (Q96GA7)
6. (2Z)-2-aminobut-2-enoate => 2-iminobutanoate (spontaneous)
   enzyme: Cystathionine gamma-lyase [Homo sapiens], encoded by CTH (P32929)
   enzyme: L-serine dehydratase/L-threonine deaminase [Homo sapiens], encoded by SDS (P20132)
   enzyme: Serine dehydratase-like [Homo sapiens], encoded by SDSL (Q96GA7)
   enzyme: L-threonine dehydratase catabolic TdcB [Escherichia coli], encoded by tdcB (b3117); located in cytosol
   enzyme: L-threonine dehydratase biosynthetic IlvA [Escherichia coli], encoded by ilvA (b3772); located in cytosol
   enzyme: L-methionine gamma-lyase [Pseudomonas deceptionensis], encoded by megL (SAMN04489800_2602)
   enzyme: Cystathionine gamma-synthase [Escherichia coli], encoded by metB (b3939); located in cytosol
   enzyme: Cystathionine gamma-lyase [Rattus norvegicus], encoded by Cth (P18757)
   enzyme: Cystathionine gamma-lyase [Saccharomyces cerevisiae], encoded by CYS3 (YAL012W)
7. 2-iminobutanoate + H2O => 2-oxobutanoate + ammonium (EC 3.5.99.10; spontaneous)
   enzyme: 2-iminobutanoate deaminase [Salmonella enterica], encoded by ridA (STM4458)
8. H+ + pyruvate + 2-oxobutanoate => (S)-2-aceto-2-hydroxybutanoate + CO2 (EC 2.2.1.6)
   enzyme: pyruvate:2-oxobutanoate acetaldehydetransferase (decarboxylating) [Methanococcus aeolicus], encoded by ilvB (O08353) + ilvN (O08354)
   enzyme: acetohydroxybutanoate synthase [Escherichia coli], encoded by ilvB (b3671) + ilvN (b3670); cofactors: thiamine diphosphate, FAD, Mg2+; inhibited by L-valine; located in cytosol
   enzyme: (S)-2-aceto-2-hydroxybutanoate synthase [Ralstonia eutropha], encoded by ilvH (Q0KCU3) + ilvB (Q0KCU4)
   enzyme: acetohydroxybutanoate synthase [Escherichia coli], encoded by ilvM (b3769); cofactors: FAD, thiamine diphosphate; inhibited by L-valine, L-leucine; located in cytosol
   enzyme: acetohydroxybutanoate synthase [Escherichia coli], encoded by ilvI (b0077) + ilvH (b0078); cofactors: thiamine diphosphate, Mg2+, FAD; inhibited by L-valine, L-leucine; located in cytosol
   enzyme: 2-aceto-2-hydroxy-butyrate synthase [Escherichia coli], encoded by ilvG (b4488)
9. H+ + (S)-2-aceto-2-hydroxybutanoate + NADPH => (R)-2,3-dihydroxy-3-methylpentanoate + NADP+ (EC 1.1.1.86)
   enzyme: (R)-2,3-dihydroxy-3-methylpentanoate:NADP+ oxidoreductase (isomerizing) [Escherichia coli], encoded by ilvC (b3774); located in cytosol
   enzyme: (R)-2,3-dihydroxy-3-methylpentanoate isomeroreductase [Ralstonia eutropha], encoded by ilvC (H16_A1037)
10. (R)-2,3-dihydroxy-3-methylpentanoate => (S)-3-methyl-2-oxopentanoate + H2O (EC 4.2.1.9)
   enzyme: 2,3-dihydroxy-3-methylvalerate hydro-lyase [Escherichia coli], encoded by ilvD (b3771); cofactors: a [4Fe-4S] iron-sulfur cluster; inhibited by sodium fluoride, p-chloromercuribenzoate; located in cytosol
   enzyme: dihydroxy-acid dehydratase [Methanothermobacter thermautotrophicus], encoded by ilvDD (MTH_1449)
   enzyme: 2,3-dihydroxy-3-methylvalerate hydro-lyase, gene not recorded (protein dihydroxy acid dehydratase subunit); cofactors: an iron-sulfur cluster, Fe2+, Co2+, Ni2+; inhibited by hydrogen cyanide, oxygen, Cu2+
   enzyme: (R)-2,3-dihydroxy-3-methylpentanoate dehydratase [Ralstonia eutropha], encoded by ilvD (Q0K7F8)
   enzyme: 2,3-Dihydroxy-3-methylvalerate dehydratase [Methanococcus aeolicus], encoded by ilvD
11. L-glutamate + (S)-3-methyl-2-oxopentanoate <=> L-isoleucine + 2-oxoglutarate (EC 2.6.1.42)
   enzyme: L-isoleucine:2-oxoglutarate aminotransferase [Saccharomyces cerevisiae], encoded by BAT1 (YHR208W)
   enzyme: branched-chain-amino-acid aminotransferase [Methanothermobacter thermautotrophicus], encoded by ilvE (MTH_1430); cofactors: pyridoxal 5'-phosphate
   enzyme: isoleucine transaminase [Escherichia coli], encoded by ilvE (b3770); cofactors: pyridoxal 5'-phosphate; located in cytosol
   enzyme: L-isoleucine:2-oxoglutarate aminotransferase [Pseudomonas aeruginosa], encoded by ilvE (PA5013); cofactors: pyridoxal 5'-phosphate
   enzyme: L-isoleucine:2-oxoglutarate aminotransferase [Methanococcus aeolicus], encoded by ilvE (A6UWA0)
12. 2-oxobutanoate + coenzyme A => propanoyl-CoA + formate (EC 2.3.1.-)
   enzyme: 2-ketobutyrate formate-lyase, gene not recorded (protein activated 2-ketobutyrate formate-lyase / pyruvate formate-lyase 4)
   enzyme: 2-ketobutyrate formate-lyase [Escherichia coli], encoded by pflB (b0903); located in cytosol
   enzyme: 2-ketobutyrate formate-lyase [Escherichia coli], encoded by tdcE
   follows step 7
13. propanoyl-CoA + phosphate <=> propanoyl phosphate + coenzyme A (EC 2.3.1.222)
   enzyme: phosphate propanoyltransferase [Salmonella enterica], encoded by pduL (STM2047)
   enzyme: phosphate propionyltransferase [Escherichia coli], encoded by pta (b2297); located in cytosol
14. propanoyl phosphate + ADP <=> propanoate + ATP (EC 2.7.2.7, 2.7.2.1, 2.7.2.15, 2.7.2.14)
   enzyme: propionate kinase [Escherichia coli], encoded by ackA (b2296), tdcD (b3115); located in cytosol
   enzyme: propionate kinase [Salmonella enterica], encoded by pduW (STM2057)
15. L-threonine + ATP => L-threonine 3-O-phosphate + ADP + H+ (EC 2.7.1.177)
   enzyme: L-threonine kinase [Salmonella enterica], encoded by pduX (STM2058)
   enzyme: L-threonine kinase [Methanosarcina mazei], encoded by MmCobD (Q8PVB1)
   enzyme: L-threonine kinase [Cereibacter sphaeroides], encoded by bluE (Q3IZR9)
   follows step 4
16. L-threonine 3-O-phosphate + H+ => (R)-1-amino-2-propanol O-2-phosphate + CO2 (EC 4.1.1.81)
   enzyme: L-threonine-O-3-phosphate decarboxylase [Salmonella enterica], encoded by cobD (STM0644); cofactors: pyridoxal 5'-phosphate
   enzyme: threonine-phosphate decarboxylase [Pseudomonas denitrificans], encoded by cobC (P21633)
   enzyme: threonine-phosphate decarboxylase [Methanosarcina mazei], encoded by MmCobD (Q8PVB1)
17. L-2-amino-3-oxobutanoate + H+ => aminoacetone + CO2 (spontaneous)
   follows step 1
18. aminoacetone + H2O + oxygen => methylglyoxal + ammonium + hydrogen peroxide (EC 1.4.3.21)
   enzyme: aminoacetone oxidase [Escherichia coli], encoded by tynA (b1386); located in periplasm (sensu Gram-negative Bacteria)

Genes (47): yiaY, tdh, GCAT, kbl, todI, adhE, eutE, mhpF, ADH1, dmpF, cmtH, GLY1, ltaE, tdcB, ilvA, SDS, SDSL, CTH, megL, metB, Cth, CYS3, ridA, ilvB, ilvN, ilvH, ilvM, ilvI, ilvG, ilvC, ilvD, ilvDD, BAT1, ilvE, pflB, tdcE, pduL, pta, ackA, tdcD, pduW, pduX, MmCobD, bluE, cobD, cobC, tynA

The pathway described above is: superpathway of L-threonine metabolism

Identifier: THREOCAT-PWY
Pathway class: L-threonine Degradation
Sub-pathways: L-isoleucine biosynthesis I (from threonine); L-threonine degradation I; L-threonine degradation II; L-threonine degradation III (to methylglyoxal); L-threonine degradation IV
Linked pathways: methylglyoxal -> superpathway of methylglyoxal degradation
Expected taxonomic range: Bacteria
Key reactions: threonine deaminase; L-threonine kinase
